Pathway figure: Innate immune responses of airway epithelial cells to RV
Paper: Rhinovirus and Innate Immune Function of Airway Epithelium. Haleh Ganjian, et al. Front Cell Infect Microbiol. 2020;10:277. PMC7316886, F2
Text mining of the figure suggests these Homo sapiens genes: MYD88, NOS2, IRAK4, TRAF6, MAVS, TBK1, TRAF3, CXCL10, CXCL1, CXCL5, CXCL8, IRF3, IRF1, CXCL16, ICAM1

Caption: Overview of innate immune responses of airway epithelial cells to RV. Airway epithelial cells show replication-independent CXCL responses which occurs as a result of activation PI-3 kinase/AP1 following binding and endocytosis of RV. Interaction of RV with TLR2 may induce CXCL-8 and NOS-2 expression via MyD88 signaling pathway. NOS-2 generates nitric oxide by catalysis of arginine. CXCL responses are also elicited when TLR3 binds to RV dsRNA via NF-κB. In contrast, RV-stimulated IFN and CXCL-10 responses are primarily due to dsRNA generated during RV replication. Binding of dsRNA to TLR3 induces IFNs via TBK1/IKKi/IRF3 activation. On the other hand, cytoplasmic receptors MDA5 or RIG-I upon binding to dsRNA translocate and interact with MAVS expressed on mitochondria. This interaction triggers activation of TBK1/IKKε to induce expression of IFNs and CXCL-10 via IRF3 and IRF1/NF-κB, respectively. During viral replication, accumulation of RV proteins and RV genome activates ER stress and induces autophagy. These processes degrade RV proteins to limit virion assembly.
